Pathway: dimethylallyl diphosphate biosynthesis
Organism: Aromatoleum aromaticum (strain DSM 19018 / LMG 30748 / EbN1) (Azoarcus sp. (strain EbN1))

Class: Isoprenoid biosynthesis

Sub-pathway: dimethylallyl diphosphate from (2E)-4-hydroxy-3-methylbutenyl diphosphate
Step 1 of 1: 4-hydroxy-3-methylbut-2-enyl diphosphate reductase, gene ispH (AZOSEA25150), UniProt Q5P224, EC 1.17.7.4
  isopentenyl diphosphate + 2 oxidized [2Fe-2S]-[ferredoxin] + H2O = (2E)-4-hydroxy-3-methylbut-2-enyl diphosphate + 2 reduced [2Fe-2S]-[ferredoxin] + 2 H(+) [RHEA:24488]
  dimethylallyl diphosphate + 2 oxidized [2Fe-2S]-[ferredoxin] + H2O = (2E)-4-hydroxy-3-methylbut-2-enyl diphosphate + 2 reduced [2Fe-2S]-[ferredoxin] + 2 H(+) [RHEA:24825]
  Cofactors: [4Fe-4S] cluster
  Function: Catalyzes the conversion of 1-hydroxy-2-methyl-2-(E)-butenyl 4-diphosphate (HMBPP) into a mixture of isopentenyl diphosphate (IPP) and dimethylallyl diphosphate (DMAPP). Acts in the terminal step of the DOXP/MEP pathway for isoprenoid precursor biosynthesis.
  Evidence for the pathway: by sequence model

Sub-pathway: dimethylallyl diphosphate from isopentenyl diphosphate
Step 1 of 1: Isopentenyl-diphosphate Delta-isomerase 1, gene idi1 (AZOSEA32280), UniProt Q5P011, EC 5.3.3.2
  isopentenyl diphosphate = dimethylallyl diphosphate [RHEA:23284]
  Cofactors: Mg(2+), Mn(2+)
  Location: Cytoplasm
  Function: Catalyzes the 1,3-allylic rearrangement of the homoallylic substrate isopentenyl (IPP) to its highly electrophilic allylic isomer, dimethylallyl diphosphate (DMAPP).
  Evidence for the pathway: by sequence model
Step 1 of 1: Isopentenyl-diphosphate Delta-isomerase 2, gene idi2 (AZOSEC00720), UniProt Q5NWG5, EC 5.3.3.2
  isopentenyl diphosphate = dimethylallyl diphosphate [RHEA:23284]
  Cofactors: Mg(2+), Mn(2+)
  Location: Cytoplasm
  Evidence for the pathway: by sequence model
